Category: DECID complex
Organism: Homo sapiens
Source: HGNC, mainclass

Members (5):
1. DHX34, SMG1, UPF1, UPF2, UPF3B